Drug: Dexamethasone cipecilate (JAN/INN)
KEGG drug D07073

Properties
Formula: C33H43FO7
Exact mass: 570.2993
Mol weight: 570.69

Efficacy
Antiallergic, Anti-inflammatory, Glucocorticoid receptor agonist

Targets
NR3C1 (GR)

Pathways of the targets
Neuroactive ligand-receptor interaction (hsa04080)

Metabolism
Enzyme: CYP3A4

Interactions
CYP induction: CYP3A4

Class
Anti-inflammatory
DG01955  Corticosteroid
DG02068  Glucocorticoid
Metabolizing enzyme substrate
DG01633  CYP3A/CYP3A4 substrate
DG02913  CYP3A4 substrate
Metabolizing enzyme inducer
DG02853  CYP3A/CYP3A4 inducer
DG01635  CYP3A4 inducer

Classification
Anatomical Therapeutic Chemical (ATC) classification > A ALIMENTARY TRACT AND METABOLISM > A01 STOMATOLOGICAL PREPARATIONS > A01A STOMATOLOGICAL PREPARATIONS > A01AC Corticosteroids for local oral treatment > A01AC02 Dexamethasone
Anatomical Therapeutic Chemical (ATC) classification > C CARDIOVASCULAR SYSTEM > C05 VASOPROTECTIVES > C05A AGENTS FOR TREATMENT OF HEMORRHOIDS AND ANAL FISSURES FOR TOPICAL USE > C05AA Corticosteroids > C05AA09 Dexamethasone
Anatomical Therapeutic Chemical (ATC) classification > D DERMATOLOGICALS > D07 CORTICOSTEROIDS, DERMATOLOGICAL PREPARATIONS > D07A CORTICOSTEROIDS, PLAIN > D07AB Corticosteroids, moderately potent (group II) > D07AB19 Dexamethasone
Anatomical Therapeutic Chemical (ATC) classification > D DERMATOLOGICALS > D07 CORTICOSTEROIDS, DERMATOLOGICAL PREPARATIONS > D07X CORTICOSTEROIDS, OTHER COMBINATIONS > D07XB Corticosteroids, moderately potent, other combinations > D07XB05 Dexamethasone
Anatomical Therapeutic Chemical (ATC) classification > D DERMATOLOGICALS > D10 ANTI-ACNE PREPARATIONS > D10A ANTI-ACNE PREPARATIONS FOR TOPICAL USE > D10AA Corticosteroids, combinations for treatment of acne > D10AA03 Dexamethasone
Anatomical Therapeutic Chemical (ATC) classification > H SYSTEMIC HORMONAL PREPARATIONS, EXCL. SEX HORMONES AND INSULINS > H02 CORTICOSTEROIDS FOR SYSTEMIC USE > H02A CORTICOSTEROIDS FOR SYSTEMIC USE, PLAIN > H02AB Glucocorticoids > H02AB02 Dexamethasone
Anatomical Therapeutic Chemical (ATC) classification > R RESPIRATORY SYSTEM > R01 NASAL PREPARATIONS > R01A DECONGESTANTS AND OTHER NASAL PREPARATIONS FOR TOPICAL USE > R01AD Corticosteroids > R01AD03 Dexamethasone
Anatomical Therapeutic Chemical (ATC) classification > S SENSORY ORGANS > S01 OPHTHALMOLOGICALS > S01B ANTIINFLAMMATORY AGENTS > S01BA Corticosteroids, plain > S01BA01 Dexamethasone
Anatomical Therapeutic Chemical (ATC) classification > S SENSORY ORGANS > S01 OPHTHALMOLOGICALS > S01C ANTIINFLAMMATORY AGENTS AND ANTIINFECTIVES IN COMBINATION > S01CB Corticosteroids/antiinfectives/mydriatics in combination > S01CB01 Dexamethasone
Anatomical Therapeutic Chemical (ATC) classification > S SENSORY ORGANS > S02 OTOLOGICALS > S02B CORTICOSTEROIDS > S02BA Corticosteroids > S02BA06 Dexamethasone
Anatomical Therapeutic Chemical (ATC) classification > S SENSORY ORGANS > S03 OPHTHALMOLOGICAL AND OTOLOGICAL PREPARATIONS > S03B CORTICOSTEROIDS > S03BA Corticosteroids > S03BA01 Dexamethasone
Therapeutic category of drugs in Japan > 1  Agents affecting nervous system and sensory organs > 13  Agents affecting sensory organs > 132  Otic and nasal agents > 1329  Others
Drug groups > Anti-inflammatory > DG01955  Corticosteroid > DG02068  Glucocorticoid > DG00011  Dexamethasone
Drug groups > Metabolizing enzyme substrate > DG01633  CYP3A/CYP3A4 substrate > DG02913  CYP3A4 substrate > DG00011  Dexamethasone
Drug groups > Metabolizing enzyme inducer > DG02853  CYP3A/CYP3A4 inducer > DG01635  CYP3A4 inducer > DG00011  Dexamethasone
Drug classes > Anti-inflammatory > DG01955  Corticosteroid
Target-based classification of drugs > Nuclear receptors > Estrogen like receptors > 3-Ketosteroid receptor > NR3C1 (GR)
New drug approvals in Japan [br08318.html] > Drugs with new active ingredients
Drug metabolizing enzymes and transporters [br08309.html] > Drug metabolizing enzymes

Comment
Therapeutic category: 1329
ATC code: A01AC02 C05AA09 D07AB19 D07XB05 D10AA03 H02AB02 R01AD03 S01BA01 S01CB01 S02BA06 S03BA01
Chemical structure group: DG00011
Product (DG00011): D00292<JP/US> D00975<JP/US> D01510<JP> D01615<JP> D01632<JP> D01948<JP> D07073<JP>

Cross-references
CAS: 132245-57-9
PubChem: 51091415
LigandBox: D07073
